MNXR173582: R08770

Reaction: 3-geranyl-4-hydroxybenzoate + O2 = 3-Polyprenyl-4,5-dihydroxybenzoate
Not balanced or not checked.
Compounds:
- 3-geranyl-4-hydroxybenzoate (MNXM3841; chebi:60878), C17H21O3, charge -1, SMILES CC(C)=CCC/C(C)=C/CC1=C(O)C=CC(C(=O)[O-])=C1
- O2 (MNXM735438; chebi:15379), O2, charge 0, SMILES O=O
- 3-Polyprenyl-4,5-dihydroxybenzoate (MNXM739465; chebi:174768), C17H22O4, charge 0, SMILES CC(C)=CCC/C(C)=C/CC1=C(O)C(O)=CC(C(=O)O)=C1

The same reaction in each source database:
- ModelSEED rxn15781 (R08770): O2 + 4-Hydroxy-3-polyprenylbenzoate = 3-Polyprenyl-4,5-dihydroxybenzoate
